SCO1: pathway-derived functional interactions
Reactome functional interaction network. Organism: Homo sapiens.

SCO1 acts on [catalysis, same complex] COA3.
SCO1 acts on [catalysis] CMC1, COA1, COX14, COX17, COX20, COX4I1, COX4I2, COX5A, COX6C, COX7B, COX7C, COX8A, COX8C, MT-CO1, MT-CO2, SMIM20, SURF1, TIMM21, TMEM177.
SCO1 is functionally linked, without direction, to [same complex] COA5, COQ10A, COQ10B, COX11, COX15, COX16, COX19, SCO2.